# Zofenopril calcium (USAN)
KEGG drug D03767
Also called: Zoprace (TN)

[Properties]
- Formula: (C22H22NO4S2)2. Ca
- Exact mass: 896.1606
- Mol weight: 897.17

[Efficacy]
- Antihypertensive, Angiotensin-converting enzyme inhibitor

[Targets]
- ACE (CD143)

[Pathways of the targets]
- Renin-angiotensin system (hsa04614)

[Interactions]
- Transporter inhibition: SCL15A2
- Drug interaction

[Class]
- Cardiovascular agent
- DG01925  Renin-angiotensin system inhibitor
- DG01501  Angiotensin-converting enzyme inhibitor
- DG03231  Antihypertensive
- DG01501  Angiotensin-converting enzyme inhibitor

[Classification]
- Anatomical Therapeutic Chemical (ATC) classification > C CARDIOVASCULAR SYSTEM > C09 AGENTS ACTING ON THE RENIN-ANGIOTENSIN SYSTEM > C09A ACE INHIBITORS, PLAIN > C09AA ACE inhibitors, plain > C09AA15 Zofenopril
- Drug groups > Cardiovascular agent > DG01925  Renin-angiotensin system inhibitor > DG01501  Angiotensin-converting enzyme inhibitor > DG00346  Zofenopril
- Drug groups > Cardiovascular agent > DG03231  Antihypertensive > DG01501  Angiotensin-converting enzyme inhibitor > DG00346  Zofenopril
- Target-based classification of drugs > Peptidases and inhibitors > Metallo peptidases > Family M2 > ACE (CD143)

[Comment]
- Active form of prodrug: Zofenoprilat
- ATC code: C09AA15
- Chemical structure group: DG00346

[Cross-references]
- CAS: 81938-43-4
- PubChem: 17397856
- ChEBI: 82600
- LigandBox: D03767
- NIKKAJI: J580.867G
